Compound: 3-Methylthiofentanyl
KEGG compound C22790
Also called: N-{3-Methyl-1-[2-(2-thienyl)ethyl]-4-piperidyl}propionanilide

Properties:
Formula: C21H28N2OS
Exact mass: 356.1922
Mol weight: 356.53

Classification:
Narcotics and psychotropics in Japan [br08308.html] > Narcotics by Cabinet Order Article 1 (163 substances)

Cross-references:
CAS: 86052-04-2
PubChem: 497620145
